Endosulfan
Porcellio dilatatus, Comparative Toxicogenomics Database, MeSH D004726

Endosulfan results in decreased activity of protein:
- LDH (PMID 10581123)
